Reaction: kynurenate + H2O = 4-(2-aminophenyl)-2,4-dioxobutanoate
Mass and charge balanced.
Compounds:
- kynurenate (MNXM1113; chebi:58454), C10H6NO3, charge -1, SMILES O=C([O-])C1=NC2=C(C=CC=C2)C(O)=C1
- H2O (WATER; mnx:WATER), H2O, charge 0, SMILES [H]O[H]
- 4-(2-aminophenyl)-2,4-dioxobutanoate (MNXM466; chebi:58147), C10H8NO4, charge -1, SMILES NC1=C(C(=O)CC(=O)C(=O)[O-])C=CC=C1

The same reaction in each source database:
- BiGG: H2O H2O + 4-Hydroxy-2-quinolinecarboxylic acid = 4-(2-Aminophenyl)-2,4-dioxobutanoate
- KEGG: 4-(2-Aminophenyl)-2,4-dioxobutanoate <=> 4-Hydroxy-2-quinolinecarboxylic acid + H2O
- MetaCyc: 4-(2-aminophenyl)-2,4-dioxobutanoate => kynurenate + H2O + H+
- Rhea: 4-(2-aminophenyl)-2,4-dioxobutanoate = kynurenate + H2O
- ModelSEED: 4-(2-Aminophenyl)-2,4-dioxobutanoate = H2O + Kynurenate
- VMH: 4-(2-aminophenyl)-2,4-dioxobutanoate => Water + kynurenate

Names: 4-(2-Aminophenyl)-2,4-dioxobutanoate dehydratase; 4-(2-Aminophenyl)-2,4-dioxobutanoate dehydratase (mitochondrial); R03445; kynurenine--glyoxylate transaminase; kynurenine--oxoglutarate transaminase
EC numbers: 2.6.1.63 (kynurenine--glyoxylate transaminase); 2.6.1.7 (kynurenine--oxoglutarate transaminase)
Source identifiers: BiGG KYNATESYN, BiGG KYNATESYNm, KEGG R03445, MetaCyc RXN-10720, Rhea 42452, ModelSEED rxn02467, VMH KYNATESYN
MetaNetX MNXR100949
